Organism: Microcystis aeruginosa (strain NIES-843 / IAM M-2473)

Member: Beta-ketoacyl-[acyl-carrier-protein] synthase III, gene fabH (MAE_19470), UniProt B0JXE2, EC 2.3.1.180
  malonyl-[ACP] + acetyl-CoA + H(+) = 3-oxobutanoyl-[ACP] + CO2 + CoA [RHEA:12080]
  Location: Cytoplasm
  Function: Catalyzes the condensation reaction of fatty acid synthesis by the addition to an acyl acceptor of two carbons from malonyl-ACP. Catalyzes the first condensation reaction which initiates fatty acid synthesis and may therefore play a role in governing the total rate of fatty acid production. Possesses both acetoacetyl-ACP synthase and acetyl transacylase activities. Its substrate specificity determines the biosynthesis of branched-chain and/or straight-chain of fatty acids.
  Evidence for the pathway: by sequence model

Pathway: fatty acid biosynthesis (lipid metabolism) in Microcystis aeruginosa (strain NIES-843 / IAM M-2473).
